Organism: Mus musculus
Source: miRTarBase
Content: experimentally tested microRNA to target interactions; genes are those of the organism named

Repressed targets with strong evidence (26):
- Atg16l1 (autophagy related 16 like 1): qRT-PCR, Luciferase reporter assay, Western blot (site GCACUUU); PMID 25485521
- Trp63 (transformation related protein 63): Luciferase reporter assay; PMID 27019188
- Shox2 (SHOX homeobox 2): ChIP-seq, Immunofluorescence, In situ hybridization, Luciferase reporter assay, qRT-PCR (site CUUUUUCUGCGAAGUUCACUUUA, CUUUUUCUGCGAAGUUGAAUUCA); PMID 24068957
- Smad6 (SMAD family member 6): Luciferase reporter assay, qRT-PCR (site GCACUUU); PMID 35845505
- Kdm6b (KDM1 lysine (K)-specific demethylase 6B): Luciferase reporter assay, qRT-PCR, Western blot; PMID 25817070
- Mapk14 (mitogen-activated protein kinase 14): immunoblot, immunocytochemistry, Luciferase reporter assay, qRT-PCR, Reporter assay;Western blot;qRT-PCR;Other (site UUCUGAAUUUUGAGCACUUUG); PMID 19559694
- Egln1 (egl-9 family hypoxia-inducible factor 1): Luciferase reporter assay, Western blot; PMID 27919930
- Pten (phosphatase and tensin homolog): Western blot;qRT-PCR, luciferasereporterassay; PMID 33125088, 20008935
- Stat3 (signal transducer and activator of transcription 3): qRT-PCR, Luciferase reporter assay, Western blot (site GCTGGGAACTCCTGGCTCTGCACTTTC, CTATCTTTGGGCAATCTGGGCACTTTTT); immunoblot, immunocytochemistry, Luciferase reporter assay, qRT-PCR, Reporter assay;Western blot;qRT-PCR;Other (site GCUAUCUUUGGGCAAUCUGGGCACUUU); PMID 19073166, 19559694
- Bambi (BMP and activin membrane-bound inhibitor): Luciferase reporter assay, qRT-PCR (site GCACUUUU); PMID 35845505
- Tcf4 (transcription factor 4): Immunofluorescence, Immunohistochemistry (IHC), Immunoprecipitaion (IP), qRT-PCR, Western blotting (site CUAAAGCAUUAAGUUGCACUUUUGU); PMID 33951279
- Osr1 (odd-skipped related transcription factor 1): ChIP-seq, Immunofluorescence, In situ hybridization, Luciferase reporter assay, qRT-PCR (site GUUGUAUUGCGACUGGCACUUUC, GUUGUAUUGCGACUGGGAAUUCC); PMID 24068957
- Ep300 (E1A binding protein p300): Luciferase reporter assay, Microarray, qRT-PCR, Western blot; PMID 24236097
- Zfpm2 (zinc finger protein, multitype 2): Luciferase reporter assay, qRT-PCR, Western blot (site AAUCAGGCUCCAAUUGCACUUUA); PMID 22267003
- Rest (RE1-silencing transcription factor): Luciferase reporter assay, Western blot; PMID 26996236
- Ulk1 (unc-51 like kinase 1): Luciferase reporter assay, qRT-PCR, Western blot; PMID 22781751
- Vegfa (vascular endothelial growth factor A): Immunoprecipitaion, Luciferase reporter assay, qRT-PCR (site GAGACUCUUCGAGGAGCACUUUG, GAGACUCUUCGAGGACUCGAGCC); Luciferase reporter assay (site GAGACUCUUCGAGGAGCACUUUG); PMID 23863481, 27080303
- Trp53inp1 (transformation related protein 53 inducible nuclear protein 1): Luciferase reporter assay, qRT-PCR, Western blot (site UUCACAAUAUCCUUAGCCACUUUG, AGAAUGAACAGCACAGCACUUUG); PMID 24076654
- Bmpr2 (bone morphogenetic protein receptor type 2): qRT-PCR, Luciferase reporter assay, Western blot; PMID 25209090
- Fgf10 (fibroblast growth factor 10): ChIP-seq, Immunofluorescence, In situ hybridization, Luciferase reporter assay, qRT-PCR (site AGCAUUUACUGGAAAGCACUUGG, AGCAUUUACUGGAAAGACACUGG); PMID 24068957
- Hbp1 (high mobility group box transcription factor 1): Luciferase reporter assay, qRT-PCR, Western blot; PMID 23056458
- Zbtb7a (zinc finger and BTB domain containing 7a): GFP reporter assay, Northern blot, qRT-PCR, Western blot; PMID 18596985
- Tbx3 (T-box 3): ChIP-seq, Immunofluorescence, In situ hybridization, Luciferase reporter assay, qRT-PCR (site CUUUUAACUGUAUAUGCAAUA, CUUUUAACUGUAUAGAAUUCA); PMID 24068957
- Tgfbr2 (transforming growth factor, beta receptor II): Luciferase reporter assay; PMID 27080303
- App (amyloid beta precursor protein): Luciferase reporter assay; PMID 20619502
- Sqstm1 (sequestosome 1): FACS, Luciferase reporter assay, qRT-PCR, Western blot (site AGCACUUU, AGCGGUUU); PMID 21628417

Weak evidence from HITS-CLIP, PMID 21258322 (3):
Fam227a, Il10rb, Ubxn2a

Weak evidence from HITS-CLIP, PMID 23142080 (9):
Mctp2, Ptp4a2, Timp2, Cd28, Larp1, Mef2c, Morf4l1, Ago4, Fgfr1op2

Weak evidence from HITS-CLIP, PMID 23597149 (2):
Ppp1r3b, Pcdh10

Weak evidence from HITS-CLIP, PMID 25083871 (7):
- Id1 (inhibitor of DNA binding 1, HLH protein)
- Kdm2a (lysine (K)-specific demethylase 2A)
- Nedd4l (neural precursor cell expressed, developmentally down-regulated gene 4-like)
- Neurl1b (neuralized E3 ubiquitin protein ligase 1B)
- Pdp2 (pyruvate dehydrogenase phosphatase catalytic subunit 2)
- St8sia3 (ST8 alpha-N-acetyl-neuraminide alpha-2,8-sialyltransferase 3)
- Zbtb41 (zinc finger and BTB domain containing 41)

microRNA: mmu-miR-20a-5p
